Ortholog: CRP/FNR family transcriptional regulator, nitrogen fixation regulation protein
KEGG ortholog K15861
Symbol: fixK

## Pathways
* Two-component system (map02020)

## Functional classification
* KEGG Orthology (KO) > Brite Hierarchies > Protein families: genetic information processing > Transcription factors
* Transcription factors > Prokaryotic type > Helix-turn-helix > CRP/FNR family

## Cross-references
* COG: COG0664

## References
* Bobik C et al. FixJ: a major regulator of the oxygen limitation response and late symbiotic functions of Sinorhizobium meliloti. J Bacteriol 188:4890-902 (2006) doi:10.1128/JB.00251-06
* Reyrat JM et al. Oxygen-regulated in vitro transcription of Rhizobium meliloti nifA and fixK genes. J Bacteriol 175:6867-72 (1993) PMID:8226629
